Diphenylpyraline
KEGG drug group DG01094

Class
  Anti-allergic agent
  DG01557  Histamine receptor antagonist
  DG01482  Histamine receptor H1 antagonist
  Respiratory system agent
  DG01616  Xanthine derivative

Members
  D07862  Diphenylpyraline (INN)
  D01172  Diphenylpyraline hydrochloride (JAN)
  D01627  Diphenylpyraline teoclate (JAN)

Comment
  ATC code: R06AA07
